Organism: Mus musculus

Receptors in cell-cell communication lists:
C3ar1 (C3a anaphylatoxin chemotactic receptor): listed by Baccin 2020, Cain 2020, CellChatDB v2, CellTalkDB, ConnectomeDB2025, Ding 2016, LIANA mouse consensus, NicheNet v1, OmniPath ligrecextra, Skelly 2018; COMPLEMENT signalling; secreted signaling; KEGG: mmu04080; inferred from the human pair; stimulation; secreted ligand; curators' verdict: not expressed; PMID 28928734, 11342658, 20527893, 9476119, 8702752, 37169960, 37852260, 8765043
C5ar2 (C5a anaphylatoxin chemotactic receptor 2): listed by Baccin 2020, Cain 2020, CellTalkDB, ConnectomeDB2025, LIANA mouse consensus, NicheNet v1, OmniPath ligrecextra, Skelly 2018; inferred from the human pair; predicted; secreted ligand; curators' verdict: irrelevant; PMID 19025110, 11773063
Lrp1 (Prolow-density lipoprotein receptor-related protein 1): listed by Baccin 2020, Cain 2020, CellTalkDB, ConnectomeDB2025, LIANA mouse consensus, NicheNet v1, Skelly 2018; inferred from the human pair; secreted ligand; curators' verdict: irrelevant; PMID 10608878
Cd19 (B-lymphocyte antigen CD19): listed by Baccin 2020, Cain 2020, CellTalkDB, LIANA mouse consensus, OmniPath ligrecextra, Skelly 2018; secreted ligand; curators' verdict: irrelevant; PMID 15454921, 1702139, 11120817
Cd46 (Membrane cofactor protein): listed by Baccin 2020, Cain 2020, CellTalkDB, LIANA mouse consensus, OmniPath ligrecextra, Skelly 2018; secreted ligand; curators' verdict: not expressed; PMID 12640142, 11971006, 2141838, 23086448, 1717583, 10960475, 18796626, 8666815, 27013439
Cd81 (CD81 antigen): listed by Baccin 2020, Cain 2020, CellTalkDB, LIANA mouse consensus, OmniPath ligrecextra, Skelly 2018; secreted ligand; curators' verdict: irrelevant; PMID 7542009, 15886112
Itgam (Integrin alpha-M): listed by Cain 2020, CellTalkDB, ConnectomeDB2025, LIANA mouse consensus, NicheNet v1, Skelly 2018; inferred from the human pair; predicted; PMID 9529329, 4062888
Itgax (Integrin alpha-X): listed by Cain 2020, ConnectomeDB2025, Ding 2016, LIANA mouse consensus, NicheNet v1, OmniPath ligrecextra; inferred from the human pair; stimulation; PMID 4062888, 7512600, 12554829, 7679388, 16857732
Itgb2 (Integrin beta-2): listed by Cain 2020, CellTalkDB, ConnectomeDB2025, NicheNet v1, Skelly 2018; inferred from the human pair; PMID 7429548, 6915077, 4062888
Cr2 (Complement receptor type 2): listed by CellChatDB v2, CellTalkDB, ConnectomeDB2025, LIANA mouse consensus; COMPLEMENT signalling; secreted signaling; inferred from the human pair; PMID 16234578, 1386093, 30534123, 30513451, 9596584, 19164292, 30566277
Cr1l (Complement component receptor 1-like protein): listed by Baccin 2020, ConnectomeDB2025, Skelly 2018; inferred from the human pair; secreted ligand; curators' verdict: irrelevant; PMID 10382758, 9988761
Ifitm1 (Interferon-induced transmembrane protein 1): listed by Baccin 2020, Cain 2020, OmniPath ligrecextra; secreted ligand; curators' verdict: irrelevant; PMID 32196115
Mtnr1a (Melatonin receptor type 1A): listed by LIANA mouse consensus, NicheNet v1, OmniPath ligrecextra; predicted; PMID 32196115
Adra2a (Alpha-2A adrenergic receptor): listed by LIANA mouse consensus, OmniPath ligrecextra; PMID 32196115
Nrp1 (Neuropilin-1): listed by ConnectomeDB2025, LIANA mouse consensus; inferred from the human pair; PMID 31572401
A0A0R4J0I9: listed by OmniPath ligrecextra; stimulation; PMID 10608878
Ackr3 (Atypical chemokine receptor 3): listed by NicheNet v1; predicted
Agtr2 (Type-2 angiotensin II receptor): listed by NicheNet v1; predicted
Aplnr (Apelin receptor): listed by NicheNet v1; predicted
Bdkrb1 (B1 bradykinin receptor): listed by NicheNet v1; predicted
Bdkrb2 (B2 bradykinin receptor): listed by NicheNet v1; predicted
C5ar1 (C5a anaphylatoxin chemotactic receptor 1): listed by NicheNet v1; predicted
Ccr1 (C-C chemokine receptor type 1): listed by NicheNet v1; predicted
Ccr10 (C-C chemokine receptor type 10): listed by NicheNet v1; predicted
Ccr2 (C-C chemokine receptor type 2): listed by NicheNet v1; predicted
Ccr3 (Probable C-C chemokine receptor type 3): listed by NicheNet v1; predicted
Ccr4 (C-C chemokine receptor type 4): listed by NicheNet v1; predicted
Ccr5 (C-C chemokine receptor type 5): listed by NicheNet v1; predicted
Ccr6 (C-C chemokine receptor type 6): listed by NicheNet v1; predicted
Ccr7 (C-C chemokine receptor type 7): listed by NicheNet v1; predicted
Ccr8 (C-C chemokine receptor type 8): listed by NicheNet v1; predicted
Ccr9 (C-C chemokine receptor type 9): listed by NicheNet v1; predicted
Cd55 (Complement decay-accelerating factor, GPI-anchored): listed by CellTalkDB; PMID 15536079
Cfb (Complement factor B): listed by Ding 2016
Cxcr1 (C-X-C chemokine receptor type 1): listed by NicheNet v1; predicted
Cxcr2 (C-X-C chemokine receptor type 2): listed by NicheNet v1; predicted
Cxcr3 (C-X-C chemokine receptor type 3): listed by NicheNet v1; predicted
Cxcr4 (C-X-C chemokine receptor type 4): listed by NicheNet v1; predicted
Cxcr5 (C-X-C chemokine receptor type 5): listed by NicheNet v1; predicted
Cxcr6 (C-X-C chemokine receptor type 6): listed by NicheNet v1; predicted
Cyp11b1: listed by Ding 2016
D3YYP8: listed by OmniPath ligrecextra; stimulation; PMID 4062888, 7679388, 26293614
Defa2 (Alpha-defensin 2): listed by Cain 2020
E9Q604: listed by OmniPath ligrecextra; stimulation; PMID 11073102, 26293614, 24065820, 4062888
Fpr1 (N-formyl peptide receptor 1): listed by NicheNet v1; predicted
Fpr2 (Formyl peptide receptor 2): listed by NicheNet v1; predicted
G3X9Z2: listed by OmniPath ligrecextra; PMID 32196115
G5E8D5: listed by OmniPath ligrecextra; PMID 32196115
Galr1 (Galanin receptor type 1): listed by NicheNet v1; predicted
Galr2 (Galanin receptor type 2): listed by NicheNet v1; predicted
Galr3 (Galanin receptor type 3): listed by NicheNet v1; predicted
Grm4 (Metabotropic glutamate receptor 4): listed by NicheNet v1; predicted
Grm7 (Metabotropic glutamate receptor 7): listed by LIANA mouse consensus
Hrh3 (Histamine H3 receptor): listed by NicheNet v1; predicted
Hrh4 (Histamine H4 receptor): listed by NicheNet v1; predicted
Htr1a (5-hydroxytryptamine receptor 1A): listed by NicheNet v1; predicted
Htr1b (5-hydroxytryptamine receptor 1B): listed by NicheNet v1; predicted
Htr1d (5-hydroxytryptamine receptor 1D): listed by NicheNet v1; predicted
Htr1f (5-hydroxytryptamine receptor 1F): listed by NicheNet v1; predicted
Htr5a (5-hydroxytryptamine receptor 5A): listed by NicheNet v1; predicted
Ifitm3 (Interferon-induced transmembrane protein 3): listed by OmniPath ligrecextra; PMID 32196115
Itgam+Itgb2: listed by CellChatDB v2; COMPLEMENT signalling; secreted signaling; PMID 16234578
Itgax+Itgb2: listed by CellChatDB v2; COMPLEMENT signalling; secreted signaling; PMID 16234578
Lpar1 (Lysophosphatidic acid receptor 1): listed by NicheNet v1; predicted
Lpar2 (Lysophosphatidic acid receptor 2): listed by NicheNet v1; predicted
Mchr1 (Melanin-concentrating hormone receptor 1): listed by NicheNet v1; predicted
Mtnr1b (Melatonin receptor type 1B): listed by NicheNet v1; predicted
Nmur1 (Neuromedin-U receptor 1): listed by NicheNet v1; predicted
Nmur2 (Neuromedin-U receptor 2): listed by NicheNet v1; predicted
Npbwr1 (Neuropeptides B/W receptor type 1): listed by NicheNet v1; predicted
Npy1r (Neuropeptide Y receptor type 1): listed by NicheNet v1; predicted
Npy2r (Neuropeptide Y receptor type 2): listed by NicheNet v1; predicted
Npy4r (Neuropeptide Y receptor type 4): listed by NicheNet v1; predicted
Npy5r (Neuropeptide Y receptor type 5): listed by NicheNet v1; predicted
Oprd1 (Delta-type opioid receptor): listed by NicheNet v1; predicted
Oprk1 (Kappa-type opioid receptor): listed by NicheNet v1; predicted
Oprl1 (Nociceptin receptor): listed by NicheNet v1; predicted
Oprm1 (Mu-type opioid receptor): listed by NicheNet v1; predicted
P2ry14 (P2Y purinoceptor 14): listed by NicheNet v1; predicted
Ptgdr2 (Prostaglandin D2 receptor 2): listed by NicheNet v1; predicted
Q3U1U4: listed by OmniPath ligrecextra; stimulation; PMID 11073102, 26293614, 24065820, 4062888
Rxfp3 (Relaxin-3 receptor 1): listed by NicheNet v1; predicted
Rxfp4 (Relaxin-3 receptor 2): listed by NicheNet v1; predicted
Sstr1 (Somatostatin receptor type 1): listed by NicheNet v1; predicted
Sstr2 (Somatostatin receptor type 2): listed by NicheNet v1; predicted
Sstr3 (Somatostatin receptor type 3): listed by NicheNet v1; predicted
Sstr4 (Somatostatin receptor type 4): listed by NicheNet v1; predicted
Sstr5 (Somatostatin receptor type 5): listed by NicheNet v1; predicted

Ligand: C3
Protein name: Complement C3